Mir19a (MGI:MGI:3618743)
Organism: Mus musculus
Type: Gene Ontology causal activity model

Annotated activities:
- Mir19a acts causally upstream of or within ventricular septum morphogenesis [PMID 18329372]
- Mir19a acts causally upstream of or within long-term synaptic potentiation [PMID 25858512]
- Mir19a acts causally upstream of or within spinal cord motor neuron differentiation [PMID 21338882]
- Mir19a acts causally upstream of or within pre-B cell differentiation (results in acquisition of features of precursor B cell) [PMID 18329372]
- Mir19a acts causally upstream of or within B cell apoptotic process (occurs in precursor B cell) [PMID 18329372]
- Mir19a acts causally upstream of or within lung development [PMID 18329372]
- Mir19a acts causally upstream of or within in utero embryonic development [PMID 18329372]